SKIC3: pathway-derived functional interactions
Reactome functional interaction network. Organism: Homo sapiens.

- SKIC3 is functionally linked, without direction, to [same complex] DIS3, EXOSC1, EXOSC2, EXOSC3, EXOSC4, EXOSC5, EXOSC6, EXOSC7, EXOSC8, EXOSC9, HBS1L, SKIC2, SKIC8.